Curated chemical-gene interactions, Comparative Toxicogenomics Database (part 62 of 72)
Organism: Homo sapiens

- [Air Pollutants results in increased abundance of the compound] which results in increased expression of UGDH mRNA (PMID 38156290)
- [Vehicle Emissions results in increased abundance of the compound] which results in increased expression of UGP2 mRNA (PMID 36877189)
- [Air Pollutants results in increased abundance of the compound] which results in decreased expression of UHRF1 mRNA (PMID 37586242)
- [Air Pollutants results in increased abundance of the compound] which results in decreased expression of UHRF2 mRNA (PMID 37586242)
- [[Gasoline co-treated with isobutyl alcohol] results in increased abundance of [the compound co-treated with Polycyclic Aromatic Hydrocarbons]] which results in decreased expression of UIMC1 mRNA (PMID 29432896)
- [Air Pollutants results in increased abundance of the compound analog] which results in increased expression of ULBP1 mRNA (PMID 38156290)
- [Air Pollutants results in increased abundance of the compound] which results in increased expression of ULBP1 mRNA (PMID 38156290)
- [Air Pollutants results in increased abundance of the compound analog] which results in increased expression of ULBP2 mRNA (PMID 38156290)
- [Air Pollutants results in increased abundance of the compound] which results in increased expression of ULBP2 mRNA (PMID 38156290)
- oxidized-L-alpha-1-palmitoyl-2-arachidonoyl-sn-glycero-3-phosphorylcholine promotes the reaction [the compound affects the expression of ULBP2 mRNA] (PMID 17655762)
- the compound promotes the reaction [oxidized-L-alpha-1-palmitoyl-2-arachidonoyl-sn-glycero-3-phosphorylcholine affects the expression of ULBP2 mRNA] (PMID 17655762)
- [Air Pollutants results in increased abundance of the compound] which results in decreased expression of UNC13B mRNA (PMID 37586242)
- [Gasoline results in increased abundance of [the compound co-treated with Polycyclic Aromatic Hydrocarbons]] which results in increased expression of UNC45A mRNA (PMID 29432896)
- [Air Pollutants results in increased abundance of the compound] which results in decreased expression of UNC50 mRNA (PMID 37586242)
- [Air Pollutants results in increased abundance of the compound] which results in decreased expression of UNC5B mRNA (PMID 38156290)
- [Vehicle Emissions results in increased abundance of the compound] which results in increased expression of UNC5D mRNA (PMID 38156290)
- [Air Pollutants results in increased abundance of the compound analog] which results in decreased expression of UNC93B1 mRNA (PMID 38156290)
- [Air Pollutants results in increased abundance of the compound] which results in decreased expression of UNC93B1 mRNA (PMID 38156290)
- [Air Pollutants results in increased abundance of the compound] which results in increased expression of UNC93B1 mRNA (PMID 37586242)
- [Air Pollutants results in increased abundance of the compound] which results in increased expression of UNKL mRNA (PMID 35653832)
- [[Gasoline co-treated with 1-Butanol] results in increased abundance of [the compound co-treated with Polycyclic Aromatic Hydrocarbons]] which results in decreased expression of UPF2 mRNA (PMID 29432896)
- oxidized-L-alpha-1-palmitoyl-2-arachidonoyl-sn-glycero-3-phosphorylcholine promotes the reaction [the compound affects the expression of UPF2 mRNA] (PMID 17655762)
- the compound promotes the reaction [oxidized-L-alpha-1-palmitoyl-2-arachidonoyl-sn-glycero-3-phosphorylcholine affects the expression of UPF2 mRNA] (PMID 17655762)
- [Air Pollutants results in increased abundance of the compound] which results in increased expression of UPK3B mRNA (PMID 37586242)
- [Air Pollutants results in increased abundance of the compound analog] which results in increased expression of UPP1 mRNA (PMID 38156290)
- [Air Pollutants results in increased abundance of the compound] which results in increased expression of UPP1 mRNA (PMID 38156290)
- [Air Pollutants results in increased abundance of the compound] which results in decreased expression of UPRT mRNA (PMID 37586242)
- [Air Pollutants results in increased abundance of the compound] which results in decreased expression of UQCC4 mRNA (PMID 37586242)
- [Air Pollutants results in increased abundance of the compound] which results in decreased expression of UQCR10 mRNA (PMID 37586242, 38156290)
- [Vehicle Emissions results in increased abundance of the compound] which results in increased expression of UQCRC2 protein (PMID 37832483)
- [Air Pollutants results in increased abundance of the compound] which results in decreased expression of UQCRFS1 mRNA (PMID 37586242)
- [Air Pollutants results in increased abundance of the compound] which results in decreased expression of UQCRQ mRNA (PMID 37586242)
- [Air Pollutants results in increased abundance of the compound] which results in decreased expression of URB2 mRNA (PMID 37586242)
- [Air Pollutants results in increased abundance of the compound] which results in decreased expression of UROD mRNA (PMID 37586242)
- [[Gasoline co-treated with isobutyl alcohol] results in increased abundance of [the compound co-treated with Polycyclic Aromatic Hydrocarbons]] which results in decreased expression of UROS mRNA (PMID 29432896)
- [Air Pollutants results in increased abundance of the compound] which results in increased expression of USHBP1 mRNA (PMID 37586242)
- [Air Pollutants results in increased abundance of the compound] which results in increased expression of USO1 mRNA (PMID 38156290)
- [Air Pollutants results in increased abundance of the compound] which results in decreased expression of USP1 mRNA (PMID 37586242)
- oxidized-L-alpha-1-palmitoyl-2-arachidonoyl-sn-glycero-3-phosphorylcholine promotes the reaction [the compound affects the expression of USP1 mRNA] (PMID 17655762)
- the compound promotes the reaction [oxidized-L-alpha-1-palmitoyl-2-arachidonoyl-sn-glycero-3-phosphorylcholine affects the expression of USP1 mRNA] (PMID 17655762)
- 2-methyl-2H-pyrazole-3-carboxylic acid (2-methyl-4-o-tolylazophenyl)amide inhibits the reaction [the compound results in increased expression of USP10 mRNA] (PMID 28655636)
- [[Gasoline co-treated with isobutyl alcohol] results in increased abundance of [the compound co-treated with Polycyclic Aromatic Hydrocarbons]] which results in decreased expression of USP13 mRNA (PMID 29432896)
- oxidized-L-alpha-1-palmitoyl-2-arachidonoyl-sn-glycero-3-phosphorylcholine promotes the reaction [the compound affects the expression of USP14 mRNA] (PMID 17655762)
- the compound promotes the reaction [oxidized-L-alpha-1-palmitoyl-2-arachidonoyl-sn-glycero-3-phosphorylcholine affects the expression of USP14 mRNA] (PMID 17655762)
- [Air Pollutants results in increased abundance of the compound] which results in decreased expression of USP16 mRNA (PMID 37586242)
- [Air Pollutants results in increased abundance of the compound analog] which results in decreased expression of USP2 mRNA (PMID 38156290)
- [Air Pollutants results in increased abundance of the compound] which results in decreased expression of USP2 mRNA (PMID 38156290)
- [Vehicle Emissions results in increased abundance of the compound] which results in decreased expression of USP20 mRNA (PMID 36877189)
- oxidized-L-alpha-1-palmitoyl-2-arachidonoyl-sn-glycero-3-phosphorylcholine promotes the reaction [the compound affects the expression of USP22 mRNA] (PMID 17655762)
- the compound promotes the reaction [oxidized-L-alpha-1-palmitoyl-2-arachidonoyl-sn-glycero-3-phosphorylcholine affects the expression of USP22 mRNA] (PMID 17655762)
- [Vehicle Emissions results in increased abundance of the compound] which affects the expression of USP22 mRNA (PMID 36877189)
- [Air Pollutants results in increased abundance of the compound] which results in decreased expression of USP3 mRNA (PMID 37586242)
- [Vehicle Emissions results in increased abundance of the compound] which results in decreased expression of USP33 mRNA (PMID 36877189)
- USP35 gene SNP affects the susceptibility to [Air Pollutants results in increased abundance of the compound] (PMID 38970158)
- [Air Pollutants results in increased abundance of the compound] which results in increased expression of USP36 mRNA (PMID 38156290)
- [Air Pollutants results in increased abundance of the compound] which results in increased expression of USP37 mRNA (PMID 38156290)
- [Air Pollutants results in increased abundance of the compound] which results in decreased expression of USP38 mRNA (PMID 37586242)
- [Air Pollutants results in increased abundance of the compound analog] which results in decreased expression of USP43 mRNA (PMID 38156290)
- [Air Pollutants results in increased abundance of the compound] which results in decreased expression of USP43 mRNA (PMID 38156290)
- [Air Pollutants results in increased abundance of the compound] which results in decreased expression of USP45 mRNA (PMID 37586242)
- [Air Pollutants results in increased abundance of the compound] which results in decreased expression of USP46 mRNA (PMID 37586242)
- [Air Pollutants results in increased abundance of the compound] which results in decreased expression of USP5 mRNA (PMID 38156290)
- 2-methyl-2H-pyrazole-3-carboxylic acid (2-methyl-4-o-tolylazophenyl)amide inhibits the reaction [the compound results in decreased expression of USP8 mRNA] (PMID 28655636)
- [Air Pollutants results in increased abundance of the compound] which results in decreased expression of USP8 mRNA (PMID 37586242)
- oxidized-L-alpha-1-palmitoyl-2-arachidonoyl-sn-glycero-3-phosphorylcholine promotes the reaction [the compound affects the expression of USPL1 mRNA] (PMID 17655762)
- the compound promotes the reaction [oxidized-L-alpha-1-palmitoyl-2-arachidonoyl-sn-glycero-3-phosphorylcholine affects the expression of USPL1 mRNA] (PMID 17655762)
- [Air Pollutants results in increased abundance of the compound] which results in decreased expression of UST mRNA (PMID 38156290)
- [Air Pollutants results in increased abundance of the compound] which results in decreased expression of UTP18 mRNA (PMID 37586242)
- [Air Pollutants results in increased abundance of the compound] which results in increased expression of UTP18 mRNA (PMID 34015297)
- [Air Pollutants results in increased abundance of the compound] which results in decreased expression of UTP20 mRNA (PMID 37586242)
- [Air Pollutants results in increased abundance of the compound] which results in decreased expression of UTP25 mRNA (PMID 37586242)
- [Air Pollutants results in increased abundance of the compound] which results in decreased expression of UTP3 mRNA (PMID 37586242)
- [Air Pollutants results in increased abundance of the compound] which results in increased expression of UTP4 mRNA (PMID 38156290)
- [Air Pollutants results in increased abundance of the compound] which results in increased expression of UTRN mRNA (PMID 37586242)
- [Air Pollutants results in increased abundance of the compound] which results in increased expression of UTS2R mRNA (PMID 37586242)
- [Air Pollutants results in increased abundance of the compound] which results in increased expression of UVSSA mRNA (PMID 35653832)
- [Air Pollutants results in increased abundance of the compound] which results in decreased expression of UXS1 mRNA (PMID 37586242)
- [Air Pollutants results in increased abundance of the compound] which results in decreased expression of UXT mRNA (PMID 37586242)
- [Air Pollutants results in increased abundance of the compound] which results in increased expression of VAMP2 mRNA (PMID 37586242)
- [Air Pollutants results in increased abundance of the compound] which results in decreased expression of VAMP4 mRNA (PMID 37586242)
- [Air Pollutants results in increased abundance of the compound] which results in decreased expression of VAMP7 mRNA (PMID 37586242)
- [Air Pollutants results in increased abundance of the compound] which results in decreased expression of VAMP8 mRNA (PMID 38156290)
- [Air Pollutants results in increased abundance of the compound] which results in decreased expression of VANGL1 mRNA (PMID 37586242)
- [Air Pollutants results in increased abundance of the compound] which results in increased expression of VANGL2 mRNA (PMID 37586242)
- [Vehicle Emissions results in increased abundance of the compound] which results in decreased expression of VARS2 mRNA (PMID 36877189)
- [Air Pollutants results in increased abundance of the compound] which results in increased expression of VASH1 mRNA (PMID 37586242)
- 2-methyl-2H-pyrazole-3-carboxylic acid (2-methyl-4-o-tolylazophenyl)amide inhibits the reaction [the compound results in decreased expression of VASH1-AS1 mRNA] (PMID 28655636)
- [Air Pollutants results in increased abundance of the compound] which results in increased expression of VASH1-AS1 mRNA (PMID 37586242)
- [[Gasoline co-treated with isobutyl alcohol] results in increased abundance of [the compound co-treated with Polycyclic Aromatic Hydrocarbons]] which results in increased expression of VASN mRNA (PMID 29432896)
- [[Gasoline co-treated with Ethanol] results in increased abundance of [the compound co-treated with Polycyclic Aromatic Hydrocarbons]] which results in increased expression of VASP mRNA (PMID 29432896)
- [Air Pollutants results in increased abundance of the compound] which results in decreased expression of VAT1L mRNA (PMID 37586242)
- [Air Pollutants results in increased abundance of the compound analog] which results in decreased expression of VAV3 mRNA (PMID 38156290)
- [Air Pollutants results in increased abundance of the compound] which results in decreased expression of VAV3 mRNA (PMID 38156290)
- [Air Pollutants results in increased abundance of the compound] which results in decreased expression of VBP1 mRNA (PMID 37586242)
- 2-(4-morpholinyl)-8-phenyl-4H-1-benzopyran-4-one inhibits the reaction [the compound results in increased expression of VCAM1 protein] (PMID 25876056)
- 3-(4-methylphenylsulfonyl)-2-propenenitrile inhibits the reaction [the compound results in increased expression of VCAM1 protein] (PMID 25876056)
- Acetylcysteine inhibits the reaction [the compound results in increased expression of VCAM1 protein] (PMID 25876056)
- Curcumin inhibits the reaction [the compound results in increased expression of VCAM1 protein] (PMID 29244817)
- [the compound results in increased abundance of Vanadium] which results in increased expression of VCAM1 protein (PMID 26732377)
- setanaxib inhibits the reaction [the compound results in increased expression of VCAM1 protein] (PMID 34708887)
- U 0126 inhibits the reaction [the compound results in increased expression of VCAM1 protein] (PMID 25876056)
- [Vehicle Emissions results in increased abundance of the compound] which results in increased expression of VCAM1 mRNA (PMID 28013216)
- [Air Pollutants results in increased abundance of the compound] which results in decreased expression of VCAN mRNA (PMID 38156290)
- [[Gasoline co-treated with 1-Butanol] results in increased abundance of [the compound co-treated with Polycyclic Aromatic Hydrocarbons]] which results in decreased expression of VCAN mRNA (PMID 29432896)
- 2-methyl-2H-pyrazole-3-carboxylic acid (2-methyl-4-o-tolylazophenyl)amide inhibits the reaction [the compound results in increased expression of VCF2 mRNA] (PMID 28655636)
- [Air Pollutants results in increased abundance of the compound] which results in decreased expression of VCL mRNA (PMID 38156290)
- [Air Pollutants results in increased abundance of the compound] which results in decreased expression of VCP mRNA (PMID 37586242)
- [Air Pollutants results in increased abundance of the compound] which results in increased expression of VCX2 mRNA (PMID 37586242)
- [Air Pollutants results in increased abundance of the compound] which results in decreased expression of VDAC2 mRNA (PMID 37586242)
- [Air Pollutants results in increased abundance of the compound] which results in decreased expression of VDAC3 mRNA (PMID 37586242)
- Acetylcysteine inhibits the reaction [[Peanut Oil results in increased abundance of the compound] which results in decreased expression of VEGFA protein] (PMID 30878009)
- Acetylcysteine inhibits the reaction [[Peanut Oil results in increased abundance of the compound] which results in increased expression of VEGFA mRNA] (PMID 30878009)
- [Air Pollutants results in increased abundance of the compound analog] which results in increased expression of VEGFA mRNA (PMID 38156290)
- [Air Pollutants results in increased abundance of the compound] which results in increased expression of VEGFA mRNA (PMID 36442402, 37586242, 38156290)
- the compound results in increased expression of and results in increased secretion of VEGFA protein (PMID 37563788)
- [Peanut Oil results in increased abundance of the compound] which results in decreased expression of VEGFA mRNA (PMID 30878009, 31026735)
- [Peanut Oil results in increased abundance of the compound] which results in decreased expression of VEGFA protein (PMID 30878009)
- [Peanut Oil results in increased abundance of the compound] which results in decreased phosphorylation of VEGFA protein (PMID 31026735)
- [Peanut Oil results in increased abundance of the compound] which results in decreased secretion of VEGFA protein (PMID 31026735)
- [Air Pollutants results in increased abundance of the compound] which results in decreased expression of VEGFC mRNA (PMID 37586242)
- [Air Pollutants results in increased abundance of the compound] which results in decreased methylation of VEGFC gene (PMID 36442402)
- [Air Pollutants results in increased abundance of the compound] which results in decreased expression of VEZF1 mRNA (PMID 37586242)
- [Air Pollutants results in increased abundance of the compound] which results in decreased expression of VEZT mRNA (PMID 37586242)
- [Air Pollutants results in increased abundance of the compound] which results in increased expression of VGF mRNA (PMID 38156290)
- [Air Pollutants results in increased abundance of the compound] which results in decreased expression of VGLL1 mRNA (PMID 38156290)
- [Air Pollutants results in increased abundance of the compound analog] which results in decreased expression of VGLL3 mRNA (PMID 38156290)
- [Air Pollutants results in increased abundance of the compound] which results in decreased expression of VGLL3 mRNA (PMID 37586242)
- [[Gasoline co-treated with Ethanol] results in increased abundance of [the compound co-treated with Polycyclic Aromatic Hydrocarbons]] which results in increased expression of VGLL4 mRNA (PMID 29432896)
- [Air Pollutants results in increased abundance of the compound] which results in increased expression of VIM protein (PMID 39671242)
- [asarum oil results in increased abundance of Oils, Volatile] inhibits the reaction [the compound results in increased expression of VIM protein] (PMID 35335934)
- Dexamethasone inhibits the reaction [the compound results in increased expression of VIM protein] (PMID 35335934)
- stattic inhibits the reaction [the compound results in increased expression of VIM protein] (PMID 39259283)
- [Vehicle Emissions results in increased abundance of the compound] which affects the expression of VIM mRNA (PMID 30010986)
- 2-methyl-2H-pyrazole-3-carboxylic acid (2-methyl-4-o-tolylazophenyl)amide inhibits the reaction [the compound results in increased expression of VIPR1 mRNA] (PMID 28655636)
- [Air Pollutants results in increased abundance of the compound analog] which results in increased expression of VIPR1 mRNA (PMID 38156290)
- [Air Pollutants results in increased abundance of the compound] which results in increased expression of VIPR1 mRNA (PMID 38156290)
- [Air Pollutants results in increased abundance of the compound] which results in decreased expression of VIRMA mRNA (PMID 37586242)
- [[Gasoline co-treated with Ethanol] results in increased abundance of [the compound co-treated with Polycyclic Aromatic Hydrocarbons]] which results in decreased expression of VKORC1L1 mRNA (PMID 29432896)
- [Air Pollutants results in increased abundance of the compound analog] which results in increased expression of VLDLR mRNA (PMID 38156290)
- [Air Pollutants results in increased abundance of the compound] which results in decreased expression of VLDLR mRNA (PMID 37586242)
- [Air Pollutants results in increased abundance of the compound] which results in increased expression of VLDLR-AS1 mRNA (PMID 38156290)
- [Vehicle Emissions results in increased abundance of the compound] which results in decreased expression of VMA22 mRNA (PMID 36877189)
- Oleic Acid promotes the reaction [[Vehicle Emissions results in increased abundance of the compound] which results in increased expression of VNN1 mRNA] (PMID 31340670)
- [Vehicle Emissions results in increased abundance of the compound] which results in increased expression of VNN1 mRNA (PMID 31340670)
- [Air Pollutants results in increased abundance of the compound] which results in decreased expression of VOPP1 mRNA (PMID 37586242)
- [[Gasoline co-treated with 1-Butanol] results in increased abundance of [the compound co-treated with Polycyclic Aromatic Hydrocarbons]] which results in increased expression of VPS25 mRNA (PMID 29432896)
- [Air Pollutants results in increased abundance of the compound] which results in decreased expression of VPS26A mRNA (PMID 37586242)
- VPS26A gene SNP affects the susceptibility to [Air Pollutants results in increased abundance of the compound] (PMID 27281273)
- 2-methyl-2H-pyrazole-3-carboxylic acid (2-methyl-4-o-tolylazophenyl)amide inhibits the reaction [the compound results in decreased expression of VPS29 mRNA] (PMID 28655636)
- [Vehicle Emissions results in increased abundance of the compound] which results in increased expression of VPS29 mRNA (PMID 36877189)
- [Air Pollutants results in increased abundance of the compound] which results in decreased expression of VPS33B mRNA (PMID 37586242)
- [Vehicle Emissions results in increased abundance of the compound] which results in increased expression of VPS36 mRNA (PMID 36877189)
- [Air Pollutants results in increased abundance of the compound] which results in decreased expression of VPS37A mRNA (PMID 37586242)
- [Air Pollutants results in increased abundance of the compound] which results in increased expression of VPS37A mRNA (PMID 38156290)
- [[Gasoline co-treated with isobutyl alcohol] results in increased abundance of [the compound co-treated with Polycyclic Aromatic Hydrocarbons]] which results in increased expression of VPS37B mRNA (PMID 29432896)
- [Air Pollutants results in increased abundance of the compound] which results in decreased expression of VPS41 mRNA (PMID 37586242)
- [[Gasoline co-treated with 1-Butanol] results in increased abundance of [the compound co-treated with Polycyclic Aromatic Hydrocarbons]] which results in decreased expression of VPS41 mRNA (PMID 29432896)
- [Gasoline results in increased abundance of [the compound co-treated with Polycyclic Aromatic Hydrocarbons]] which results in decreased expression of VPS41 mRNA (PMID 29432896)
- [Air Pollutants results in increased abundance of the compound] which results in decreased expression of VPS4B mRNA (PMID 37586242)
- [Vehicle Emissions results in increased abundance of the compound] which results in decreased expression of VPS53 mRNA (PMID 36877189)
- [Air Pollutants results in increased abundance of the compound] which results in decreased expression of VPS54 mRNA (PMID 37586242)
- [[Gasoline co-treated with Ethanol] results in increased abundance of [the compound co-treated with Polycyclic Aromatic Hydrocarbons]] which results in increased expression of VPS72 mRNA (PMID 29432896)
- [[Gasoline co-treated with isobutyl alcohol] results in increased abundance of [the compound co-treated with Polycyclic Aromatic Hydrocarbons]] which results in increased expression of VPS72 mRNA (PMID 29432896)
- [Gasoline results in increased abundance of [the compound co-treated with Polycyclic Aromatic Hydrocarbons]] which results in increased expression of VPS72 mRNA (PMID 29432896)
- [Air Pollutants results in increased abundance of the compound] which results in increased expression of VPS8 mRNA (PMID 38156290)
- [Air Pollutants results in increased abundance of the compound analog] which results in increased expression of VPS9D1-AS1 mRNA (PMID 38156290)
- [Air Pollutants results in increased abundance of the compound] which results in increased expression of VPS9D1-AS1 mRNA (PMID 38156290)
- [Air Pollutants results in increased abundance of the compound] which results in decreased expression of VRK1 mRNA (PMID 37586242)
- [Air Pollutants results in increased abundance of the compound] which results in decreased expression of VRK2 mRNA (PMID 37586242)
- [Air Pollutants results in increased abundance of the compound] which results in increased expression of VRK2 mRNA (PMID 38156290)
- [Air Pollutants results in increased abundance of the compound] which results in increased expression of VRTN mRNA (PMID 37586242)
- [Air Pollutants results in increased abundance of the compound] which affects the methylation of VSIG8 gene (PMID 35835166)
- [Air Pollutants results in increased abundance of the compound analog] which results in decreased expression of VSIR mRNA (PMID 38156290)
- [Air Pollutants results in increased abundance of the compound] which results in decreased expression of VSIR mRNA (PMID 38156290)
- [Vehicle Emissions results in increased abundance of the compound] which results in decreased expression of VSIR mRNA (PMID 38156290)
- [Air Pollutants results in increased abundance of the compound analog] which results in decreased expression of VSNL1 mRNA (PMID 38156290)
- [Air Pollutants results in increased abundance of the compound] which results in decreased expression of VSNL1 mRNA (PMID 38156290)
- [[Vehicle Emissions results in increased abundance of the compound] which co-treated with Allergens] results in increased expression of VSTM1 mRNA (PMID 38851342)
- [Air Pollutants results in increased abundance of the compound] which results in decreased expression of VSTM2L mRNA (PMID 38156290)
- [Air Pollutants results in increased abundance of the compound] which results in decreased expression of VTA1 mRNA (PMID 37586242)
- [[Vehicle Emissions results in decreased abundance of the compound] which co-treated with Allergens] results in increased expression of VTCN1 mRNA (PMID 38851342)
- [Air Pollutants results in increased abundance of the compound analog] which results in decreased expression of VWA1 mRNA (PMID 38156290)
- [Air Pollutants results in increased abundance of the compound] which results in decreased expression of VWA1 mRNA (PMID 38156290)
- [Air Pollutants results in increased abundance of the compound] which results in increased expression of VWA1 mRNA (PMID 37586242)
- [Air Pollutants results in increased abundance of the compound] which results in decreased expression of VWA5A mRNA (PMID 38156290)
- [Air Pollutants results in increased abundance of the compound] which results in increased expression of VWA7 mRNA (PMID 37586242)
- [Air Pollutants results in increased abundance of the compound] which results in increased expression of VWF mRNA (PMID 37586242)
- [Air Pollutants results in increased abundance of the compound] which results in decreased expression of WAPL mRNA (PMID 37586242)
- [Air Pollutants results in increased abundance of the compound analog] which results in increased expression of WARS1 mRNA (PMID 38156290)
- [Air Pollutants results in increased abundance of the compound] which results in increased expression of WARS1 mRNA (PMID 38156290)
- [[Gasoline co-treated with 1-Butanol] results in increased abundance of [the compound co-treated with Polycyclic Aromatic Hydrocarbons]] which results in increased expression of WARS1 mRNA (PMID 29432896)
- [Air Pollutants results in increased abundance of the compound] which results in increased expression of WAS mRNA (PMID 37586242)
- [Air Pollutants results in increased abundance of the compound] which results in decreased expression of WASF1 mRNA (PMID 37586242)
- [Vehicle Emissions results in increased abundance of the compound] which affects the expression of WASF1 mRNA (PMID 36877189)
- [Air Pollutants results in increased abundance of the compound] which results in increased expression of WASF2 mRNA (PMID 38200189)
- [[Gasoline co-treated with 1-Butanol] results in increased abundance of [the compound co-treated with Polycyclic Aromatic Hydrocarbons]] which results in increased expression of WASF2 mRNA (PMID 29432896)
- [[Gasoline co-treated with Ethanol] results in increased abundance of [the compound co-treated with Polycyclic Aromatic Hydrocarbons]] which results in increased expression of WASF2 mRNA (PMID 29432896)
- [[Gasoline co-treated with isobutyl alcohol] results in increased abundance of [the compound co-treated with Polycyclic Aromatic Hydrocarbons]] which results in increased expression of WASF2 mRNA (PMID 29432896)
- [Gasoline results in increased abundance of [the compound co-treated with Polycyclic Aromatic Hydrocarbons]] which results in increased expression of WASF2 mRNA (PMID 29432896)
- [Air Pollutants results in increased abundance of the compound] which results in decreased expression of WASF3 mRNA (PMID 37586242)
- [Air Pollutants results in increased abundance of the compound] which results in decreased expression of WASHC2C mRNA (PMID 37586242)
- [Vehicle Emissions results in increased abundance of the compound] which results in increased expression of WASHC2C mRNA (PMID 36877189)
- [Air Pollutants results in increased abundance of the compound] which results in decreased expression of WASHC3 mRNA (PMID 37586242)
- [Air Pollutants results in increased abundance of the compound] which results in decreased expression of WASHC5 mRNA (PMID 37586242)
- [Air Pollutants results in increased abundance of the compound] which results in decreased expression of WBP4 mRNA (PMID 37586242)

Compound: Particulate Matter (MeSH D052638)
